Pathway figure: miRNA modulators of the Wnt/Beta-catenin signaling pathway in Adrenocortical Carcinoma
Paper: Key MicroRNA’s and Their Targetome in Adrenocortical Cancer. Marthe Chehade, et al. Cancers (Basel). 2020 Aug;12(8):2198. PMC7465134, F3
Candidate Homo sapiens genes, from OCR of the figure and alias matching: MIR431, ZEB1, CTNNB1, LRP6, LRP5, TF

Caption: miRNA modulators of the Wnt/β-catenin signaling pathway in Adrenocortical Carcinoma.
